Pathway: GMP biosynthesis
Organism: Francisella tularensis subsp. tularensis (strain FSC 198)

Class: Purine metabolism

Sub-pathway: GMP from XMP (L-Gln route)
Step 1 of 1: GMP synthase [glutamine-hydrolyzing], gene guaA (FTF1019c), UniProt Q14HJ0, EC 6.3.5.2
  XMP + L-glutamine + ATP + H2O = GMP + L-glutamate + AMP + diphosphate + 2 H(+) [RHEA:11680]
  Evidence for the pathway: by sequence model
